# SAM-SAH regulon

Organism: Rhodobacterales bacterium HTCC2654
Source: RegPrecise 3
Regulator type: RNA regulatory element
Size: 1 genes in 1 operons
Method: comparative genomics reconstruction; positions are relative to the first gene's start codon

Regulated operons:
Operon metK
  Element: CCAACCGCCACAACG... at -56 (score 60.8)
  metK (RB2654_18193): S-adenosylmethionine synthetase (EC 2.5.1.6)

Biological process: Methionine metabolism
Effector: S-adenosylmethionine; S-adenosylhomocysteine
Regulator family: RF01727
Regulog: SAM-SAH - Rhodobacterales
